Atg5: innate immunity interactions
Curated in InnateDB. Organism: Mus musculus.

Atg5 interacts with Atg16l1 (physical association). anti tag coimmunoprecipitation, fibroblast, kidney, PMID 18448665; anti tag coimmunoprecipitation, stem cell, PMID 12665549; two hybrid, PMID 12665549; affinity chromatography technology, PMID 12665549
Atg5 interacts with Fadd (physical association). anti tag coimmunoprecipitation, fibroblast, embryonic fibroblast cell line, PMID 18946037; affinity chromatography technology, PMID 22362782; affinity chromatography technology, PMID 18946037
Atg5 interacts with Ripk1 (physical association). anti tag coimmunoprecipitation, fibroblast, embryonic fibroblast cell line, PMID 18946037; affinity chromatography technology, PMID 18946037
Atg5 physically associates with Atg5 (physical association; Atg5 as self, Atg5 as self). anti tag coimmunoprecipitation, stem cell, PMID 12665549
Casp8 interacts with Atg5 (physical association). anti tag coimmunoprecipitation, fibroblast, embryonic fibroblast cell line, PMID 18946037; affinity chromatography technology, PMID 22362782; affinity chromatography technology, PMID 18946037
Complex of 3 interactors (physical association). anti tag coimmunoprecipitation, epithelial cell, cervical cancer cell line, PMID 12665549
Complex of 3 interactors (physical association). anti tag coimmunoprecipitation, stem cell, PMID 12665549
Complex of 3 interactors (physical association). molecular sieving, hepatocyte, liver, PMID 12665549
Complex of 3 interactors (physical association). pull down, fibroblast, embryonic fibroblast cell line, PMID 18448665; anti tag coimmunoprecipitation, fibroblast, embryonic fibroblast cell line, PMID 18448665